Cox7b2 (MGI:MGI:1925424)
GO-CAM causal activity model. Organism: Mus musculus.

Annotated activities:
- Cox7b2 acts causally upstream of or within sperm motility [mutant phenotype: PMID 34326397]
- Cox7b2 acts causally upstream of or within spermatogenesis [mutant phenotype: PMID 34326397]
- Cox7b2 has no recorded molecular function [no data found: GO_REF:0000015]